Gold nanoparticles and Wnt/Beta-catenin signaling pathway
The role of the Wnt/β-catenin signaling pathway in the proliferation of gold nanoparticle-treated human periodontal ligament stem cells. Chen Li, et al. Stem Cell Res Ther. 2018;9:214. PMC6085621, F7

Scheme of AuNPs to Wnt/β-catenin signaling pathway in cell proliferation. a AuNPs enter cells via internalization to inhibit destruction of the complex (Axin, APC, PP2A, GSK3, and CK1α) to increase accumulation of β-catenin in both nucleus and cytoplasm. b AuNPs may help binding of Wnt, Fz, and LRP 5/6. Dsh is then activated via phosphorylation and inhibits GSK3 activity of the destruction complex. β-catenin released and localized in nucleus. Subsequently, β-catenin translocated into nucleus where it acts as a transcriptional coactivator of transcription factors of the TCF family and recruits histone modifiers such as CBP and Pygo. β-catenin influences target gene transcription. APC adenomatosis polyposis coli, AuNP gold nanoparticle, CK1 casein kinase 1, Dsh disheveled, Fz Frizzled, GSK3 glycogen synthase kinase 3, LRP lipoprotein receptor-related protein, PP2A protein phosphatase 2A, Pygo pygopus, TCF T-cell factor, CBP CREB (cAMP response element binding protein) binding protein

Possible Homo sapiens genes, matched automatically to the figure's text: APC, CTNNB1, CCND1, MYC, LRP6, LRP5
